Pathway figure: LncRNA GAS5 attenuates fibroblast activation through inhibiting Smad3 signaling
Paper: LncRNA GAS5 attenuates fibroblast activation through inhibiting Smad3 signaling. Rui Tang, et al. Am J Physiol Cell Physiol. 2020 Jul 1;319(1):C105-C115. PMC7468896, F7
Text mining of the figure suggests these Homo sapiens genes: SMAD3, GAS5, PPM1A

Caption: A diagram of growth arrest-specific transcript 5 (GAS5) function in transforming growth factor-β (TGF-β)-induced skin fibrosis. During the onset of skin fibrosis, infiltrating immune cells secrete TGF-β, which activates resident fibroblasts through the mothers against decapentaplegic homolog 3 (Smad3) signaling pathway. GAS5 suppresses the progression of fibrosis by promoting Smad3 dephosphorylation through facilitating protein phosphatase 1A (PPM1A) binding to Smad3, thus inhibiting Smad3-mediated myofibroblast activation. GAS5 also inhibits fibroblast proliferation through the impeding JNK signaling pathway.
